A biosynthetic gene cluster
Organism: Cladonia macilenta KoLRI003786 (NCBI taxon 1353983)
Biosynthetic class: PKS, Type I (ketide length 8)
Locus: KE598559.1, positions 574147-593574. Evidence linking the locus to the compound: Gene expression correlated with compound production [doi:10.3390/jof7050398]
Annotation: completeness complete, quality high, entry retired (validation failed).

References: doi:10.3390/jof7050398, url:http://dx.doi.org/10.4014/jmb.1207.07016, doi:10.4014/jmb.1207.07016

This cluster makes biruloquinone (MIBiG BGC0002883).

Compounds
biruloquinone: C17H10O7; class Polycyclic polyketide; SMILES CC1=CC(=C2C3=C1C(=O)OC4=CC(=C(C(=C43)C(=O)C2=O)O)OC)O; bioactivity: neuroprotective at 27.1 µg/mL; structure evidence: NMR [url:http://dx.doi.org/10.4014/jmb.1207.07016]; database ids pubchem:5488782